# Similar to solute carrier family 5 (Sodium/glucose cotransporter), member 1 (gene LOC531152, UniProt Q2KJ00, BMDBP02293)

Organism: Bos taurus
Type: enzyme
General function: Involved in transporter activity

## Associated metabolites
Sodium